A glycan

Properties
* Mass: 488.4
* Composition: (2dGlc)1 (Glc)2

This glycan is (2dGlc)1 (Glc)2.
KEGG glycan G09715

Cross-references
* CCSD:
* GlyTouCan: G02361GN
* JCGGDB: JCGG-STR014906
